AT2G13820, Non-specific lipid-transfer protein-like protein (Arabidopsis thaliana)

Lipid-related gene in the LIPID MAPS Proteome Database (LMP010676). Gene ID 815865. UniProt Q9ZQI8.

Synonyms: F17L24.13; F17L24_13
Alternate names: Non-specific lipid-transfer protein-like protein
Similarity: Belongs to the plant LTP family. {ECO:0000305}.
Subcellular Location: Isoform 1: Cell membrane; Lipid-anchor, GPI- anchor.
Subcellular Location: Isoform 2: Secreted {ECO:0000305}.
GO function: lipid binding (IEA)
GO process: lipid transport (IEA)
GO component: anchored component of plasma membrane (IDA); extracellular region (IEA); plasma membrane (IDA)
Domains: Bifunctional inhibitor/plant lipid transfer protein/seed storage helical domain; Plant lipid transfer protein/Par allergen